Organism: Salmonella arizonae (strain ATCC BAA-731 / CDC346-86 / RSK2980)

Member: S-adenosylmethionine:tRNA ribosyltransferase-isomerase, gene queA (SARI_02521), UniProt A9MM58, EC 2.4.99.17
  7-aminomethyl-7-carbaguanosine(34) in tRNA + S-adenosyl-L-methionine = epoxyqueuosine(34) in tRNA + adenine + L-methionine + 2 H(+) [RHEA:32155]
  Location: Cytoplasm
  Function: Transfers and isomerizes the ribose moiety from AdoMet to the 7-aminomethyl group of 7-deazaguanine (preQ1-tRNA) to give epoxyqueuosine (oQ-tRNA).
  Evidence for the pathway: by sequence model
Member: NADPH-dependent 7-cyano-7-deazaguanine reductase, gene queF (SARI_04695), UniProt A9MSB5, EC 1.7.1.13
  7-aminomethyl-7-carbaguanine + 2 NADP(+) = 7-cyano-7-carbaguanine + 2 NADPH + 3 H(+) [RHEA:13409]
  Location: Cytoplasm
  Evidence for the pathway: by sequence model
Member: Queuine tRNA-ribosyltransferase, gene tgt (SARI_02520), UniProt A9MM57, EC 2.4.2.29
  7-aminomethyl-7-carbaguanine + guanosine(34) in tRNA = 7-aminomethyl-7-carbaguanosine(34) in tRNA + guanine [RHEA:24104]
  Cofactors: Zn(2+)
  Function: Catalyzes the base-exchange of a guanine (G) residue with the queuine precursor 7-aminomethyl-7-deazaguanine (PreQ1) at position 34 (anticodon wobble position) in tRNAs with GU(N) anticodons (tRNA-Asp, -Asn, -His and -Tyr). Catalysis occurs through a double-displacement mechanism. The nucleophile active site attacks the C1' of nucleotide 34 to detach the guanine base from the RNA, forming a covalent enzyme-RNA intermediate. The proton acceptor active site deprotonates the incoming PreQ1, allowing a nucleophilic attack on the C1' of the ribose to form the product. After dissociation, two additional enzymatic reactions on the tRNA convert PreQ1 to queuine (Q), resulting in the hypermodified nucleoside queuosine (7-(((4,5-cis-dihydroxy-2-cyclopenten-1-yl)amino)methyl)-7-deazaguanosine).
  Evidence for the pathway: by sequence model

Pathway: tRNA-queuosine biosynthesis (trna modification) in Salmonella arizonae (strain ATCC BAA-731 / CDC346-86 / RSK2980).
